NFKB Signaling and Inflammation—Drug Repurposing to Treat Inflammatory Disorders?
NF-κB Signaling and Inflammation—Drug Repurposing to Treat Inflammatory Disorders?. Annabell Roberti, et al. Biology (Basel). 2022 Mar;11(3):372. PMC8945680, F1

Activation of the canonical and noncanonical NF-κB signaling pathway.

Text mining of the figure suggests these Homo sapiens genes: TNF, BCR, MALT1, RELA, TRAF6, TAB2, TAB1, LTB, RELB, TRAF2, TRAF3
Text mining of the figure suggests these Mus musculus genes: Tnf, Bcr, Malt1, Rela, Traf6, Tab2, Tab1, Ltb, Relb, Traf2, Traf3
